Eppin, Semg1, Svs3a, Svs5, Svs6 mouse PMID:32044375
GO-CAM causal activity model. Organism: Mus musculus.

Activities:
1. protein binding, enabled by Eppin [PMID 32044375]
   occurs in: sperm [PMID 32044375]; sperm head [PMID 32044375]; sperm flagellum [PMID 32044375]
2. protein binding, enabled by Semg1 [PMID 32044375]
   occurs in: sperm head [PMID 32044375]; sperm flagellum [PMID 32044375]; sperm [PMID 32044375]
3. activity of Eppin [PMID 32044375]
   occurs in: sperm head [PMID 32044375]
4. activity of Eppin [PMID 32044375]
   occurs in: sperm flagellum [PMID 32044375]
5. protein binding, enabled by Svs3a [PMID 32044375]
   occurs in: sperm [PMID 32044375]
6. protein binding, enabled by Svs5 [PMID 32044375]
   occurs in: sperm [PMID 32044375]
7. protein binding, enabled by Svs6 [PMID 32044375]
   occurs in: sperm [PMID 32044375]

Gene products: Eppin, Semg1, Svs3a, Svs5, Svs6